L-tryptophan biosynthesis in Sulfurihydrogenibium sp. (strain YO3AOP1)

Class: Amino-acid biosynthesis

Sub-pathway: L-tryptophan from chorismate
Step 2 of 5: Anthranilate phosphoribosyltransferase, gene trpD (SYO3AOP1_0188), UniProt B2V751, EC 2.4.2.18
  N-(5-phospho-beta-D-ribosyl)anthranilate + diphosphate = 5-phospho-alpha-D-ribose 1-diphosphate + anthranilate [RHEA:11768]
  Cofactors: Mg(2+)
  Function: Catalyzes the transfer of the phosphoribosyl group of 5-phosphorylribose-1-pyrophosphate (PRPP) to anthranilate to yield N-(5'-phosphoribosyl)-anthranilate (PRA).
  Evidence for the pathway: by sequence model
Step 3 of 5: N-(5'-phosphoribosyl)anthranilate isomerase, gene trpF (SYO3AOP1_0332), UniProt B2V7Q4, EC 5.3.1.24
  N-(5-phospho-beta-D-ribosyl)anthranilate = 1-(2-carboxyphenylamino)-1-deoxy-D-ribulose 5-phosphate [RHEA:21540]
  Evidence for the pathway: by sequence model
Step 5 of 5: Tryptophan synthase beta chain, gene trpB (SYO3AOP1_0755), UniProt B2V8W5, EC 4.2.1.20
  (1S,2R)-1-C-(indol-3-yl)glycerol 3-phosphate + L-serine = D-glyceraldehyde 3-phosphate + L-tryptophan + H2O [RHEA:10532]
  Cofactors: pyridoxal 5'-phosphate
  Evidence for the pathway: by sequence model
